Increase, Oxidative Stress leads to Glutamate dyshomeostasis
Key event relationship 1685, AOP-Wiki
Upstream event: Increase, Oxidative Stress
Downstream event: Glutamate dyshomeostasis

Taxa (evidence): rat (high), mouse (high)
Life stages: All life stages
Sex: Male (high), Female (high)

Part of:
- Binding of electrophilic chemicals to SH(thiol)-group of proteins and /or to seleno-proteins involved in protection against oxidative stress during brain development leads to impairment of learning and memory (AOP 17)

Description:
In the central nervous system (CNS), glutamate (Glu) is rapidly taken up at the synaptic cleft to mitigate potential excitotoxicity (Meldrum, 2000). Reuptake is carried out by the electrochemical gradient of Glu across the plasma membrane and is accomplished by Glu transporter proteins, referred to as excitatory amino acid transporters (EAATs). These transporter proteins are predominantly expressed in astrocytes, but they are also be found in other neural cells, such as oligodendrocyte, neuron, and microglia membranes (Danbolt, 2001). Functional Glu transporters are located on cell surface membranes. The activities of these transporters are regulated by a redistribution of these proteins to or from the plasma membrane (Robinson 2002), under the control of several signaling pathways. Five different families of EAATs have been recognized (EAAT1–EAAT5). They vary in Na+ and/or K+ coupling abilities. Their names differ based on the presence of the transporter in human or in other mammals (see Table 1).
Transporter (Human) | Transporter (Mammals) | Occurrence (Cell)
EAAT1 | GLAST | Astrocyte, oligodendrocyte, microglia
EAAT2 | GLT-1 | Astrocyte, oligodendrocyte
EAAT3 | EAAC1 | Neuron (somatodendritic), astrocyte (low)
EAAT4 | EAAT4 | Purkinje cell, astrocyte
EAAT5 | EAAT5 | Müller cell (retina)
Table 1: Glu transporters in human and mammals and their occurrence in CNS cells. From Rajda et al., 2017
These transporters co-localize with, form physical (co-immunoprecipitable) interactions with, and functionally couple to various 'energy-generating' systems, including the Na(+)/K(+)-ATPase, the Na+/Ca2+ exchanger, glycogen metabolizing enzymes, glycolytic enzymes, and mitochondria/mitochondrial proteins. This functional coupling is bi-directional with many of these systems both being regulated by glutamate transport and providing the 'fuel' to support glutamate uptake (Robinson and Jackson, 2016). The Na+ gradient, which depends on Na/K ATPase pump and consequently of ATP production and intracellular levels, provides the energy to move Glu from the outside into the cells, accompanied by two Na+ and an H+ ; at the same time, K+ moves in the opposite direction (Boron and Boulpaep, 2003). Mitochondrial dysfunction leads to a decrease in ATP synthesis, impaired Ca2+ content, and concomitant increase in the levels of ROS (Reactive Oxygen Species) and RNS (Reactive Nitrogen Species) (Beal, 2005). Free radicals, which are electrically unstable, have a central role in several physiological and pathological processes. Both ROS and RNS originate from endogenous and exogenous sources. Mitochondria, endoplasmic reticulum, peroxisomes, phagocytic cells, and others serve as endogenous sources, and environmental factors, such as alcohol, tobacco, pollution, industrial solvents, pesticides, heavy metals, specified medicines, etc. make up the prepondarance of exogenous factors. Significant amounts of reactive oxygen species (ROS) and reactive nitrogen species (RNS,) are formed during oxidative phosphorylation, when the greatest amount of ATP is produced. Cellular antioxidants production serves as a countermeasure against this process (Su et al., 2013; Szalardi et al., 2015). Most cells, including astrocytes, have protective mechanisms against ROS, predominantly in the form of the tripeptide thiol, glutathione (GSH) (Hsie et al., 1996). This process stays in a highly sensitive balance. In the specific case when ROS and RNS synthesis exceeds antioxidant synthesis it results in oxidative stress (Reddy, 2006; Ghafouribar et al., 2008; Su et al., 2013; Szalardi et al., 2015; Valko et al., 2007; Yankovskaya et al., 2003; Senoo-Matsuda et al., 2003; Schon and Manfredi, 2003).

Biological plausibility:
Due to the tight coupling of Glu transporters with energy production, and to the important role of Glu transporters in Glu homeostasis, perturbations of energy metabolism such as mitochondrial dysfunction and increased production of ROS lead to Glu dyshomeostasis (Boron and Boulpaep, 2003). In particular, it was shown that ROS inhibit glutamate uptake by astrocytes (Sorg et al., 1997), and that glutamate release is mediated by ROS-activated volume-sensitive outwardly rectifying anion channels (Liu et al., 2009).

Empirical evidence:
Porciuncula et al., (2003). Methylmercury (2-10 µM) inhibits glutamate uptake in synaptic vesicles isolated from rat brain in a concentration-dependent manner (with LD50 at 50 µM). It also inhibits the H+-ATPase activity in a concentration-dependent manner with similar LD50. This suggests that the vesicular glutamate uptake is impaired by methylmercury and that this effect involves the H+-ATPase.
Roos et al., (2009). Methylmercury induced ROS production in rat brain cortical slices after 2h exposure at 100 and 200 µM and after 5h exposure at 50 µM. Guanosine (0.5 - 5 µM), ebselen (1-5 µM) and diphenyl diselenide (1-5 µM) blocked the methylmercury-induced ROS production. The inhibitor of NMDA receptors, MK801 (50 µM) equally blocked the methylmercury-induced ROS production by two potential mechanisms of action: (i) mercury by affecting mitochondria iincreased ROS formation, which decrease glutamate uptake and consequently increased extracellular glutamate acting on NMDA receptors; (ii) The ROS formation is secondary to overstimulation of NMDA receptors, due to mercury-induced decrease in glutamate uptake.
Roos et al., (2011). Experiments performed in isolated mitochondria from rat liver slices showed that methylmercury (25 µM) increased ROS production (measured by dichlorofluoroscein). Methionine treatment (50-250 µM) was effective in reducing ROS formation.
Juarez et al., (2002) Microdialysis probe in adult Wistar rats showed that acute exposure to methylmercury (10, 100 µM) induced an increase release of extracellular glutamate (9.8 fold at 10 µM and 2.4 fold at 100 µM). This extracellular glutamate level remained elevated at least 90 min following methylmercury exposure.
Allen et al., (2001). Cerebral cortical astrocytes were treated with methylmercury (1 µM for 24h or 10 µM for 30 min) and loaded with [U-13C] glutamate. In the methylmercruy-treated group, a decrease of [U-13C] lactate was observed. This lactate can only be derived from mitochondrial metabolism, via the tricarboxylic acid, showing a link between mitochondrial dysfunction and glutamate metabolism. In addition, the decreased lactate production might be detrimental to surrounding cells, since lactate has been shown to be an important substrate for neurons.

Uncertainties and inconsistencies:
The relationship between oxidative stress associated to mitochondrial dysfunction and glutamate dyshomeostasis is complex and may be bidirectional. Glutamate dysfunction, due to decreased glutamate uptake, can secondarly induce increased ROS production and consequently oxidative stress.
The astrocytic enzyme glutamine synthetase (GS), transforming glutamate in glutamine, which is taken up by neurons, is also a SH-containing protein, which is inhibited by mercury binding (Kwon and Park, 2003). This participate to glutamate dyshomeostasis linking this KE directly to the MIE.

Quantitative understanding:
According to Porciuncula et al., (2003), a decrease of 50% of H+-ATP activity was associated to a decrease of 50% of glutamate uptake following exposure of synaptic vesicles with 5 uM of methylmercury.
Xu et al. (2012) and Feng et al. (2014) observed that in rats treated with 12 umoles/kg for 4 weeks a 4-fold increase in ROS level in cerebral cortex, and a 2-fold increase in protein and DNA peroxidation were associated with about 20% increase of glutamate and 30% decrease of glutamine.

Feedback loops:
In case of glutamate dyshomeostasis, when extracellular concentrations are very high (5 – 10 mM), a mechanism of toxicity called oxidative glutamate toxicity can be observed. It is mediated by an inhibition of cystein uptake leading to a depletion of GSH (Kritis et al., 2015). The GSH depletion decreases the protection against oxidative stress and exacerbates oxidative stress, which, in turn, exacerbates glutamate dyshomeostasis.

Taxonomic applicability:
Experimental evidences has been observed mainly in rodent, but due to occurrence of oxidative stress and the presence of glutamate in different taxa, it may be much broader, as suggested by similar observations in C. elegans (Wu et al., 2015).

References:
Allen, J. W., H. El-Oqayli, M. Aschner, T. Syversen and U. Sonnewald (2001). "Methylmercury has a selective effect on mitochondria in cultured astrocytes in the presence of [U-(13)C]glutamate." Brain Res 908(2): 149-154.
Beal M.F. Mitochondria take center stage in aging and neurodegeneration. Ann. Neurol. 2005;58:495–505.
Boron WF, Boulpaep EL. 2003. A cellular and molecular approach. Medical Physiology. Updated Edition. Elsevier, Saunders.
Danbolt NC. Glutamate uptake. Prog Neurobiol. 2001;65:1–105.
Feng, S., Xu, Z., Liu, W., Li, Y., Deng, Y., Xu, B., 2014. Preventive effects of dextromethorphan on methylmercury-induced glutamate dyshomeostasis and oxidative damage in rat cerebral cortex. Biol Trace Elem Res 159, 332-345.
Hediger MA. Glutamate transporters in kidney and brain. Am J Physiol. 1999;277:F487–F492.
Hsie AW, Recio L, Katz DS, Lee CQ, Wagner M, et al. (1986) Evidence for reactive oxygen species inducing mutations in mammalian cells. Proc Natl Acad Sci U S A 83: 9616–9620
Juarez, B. I., M. L. Martinez, M. Montante, L. Dufour, E. Garcia and M. E. Jimenez-Capdeville (2002). "Methylmercury increases glutamate extracellular levels in frontal cortex of awake rats." Neurotoxicol Teratol 24(6): 767-771.
Kritis AA, Stamoula EG, Paniskaki KA, Vavilis TD (2015) Researching glutamate - induced cytotoxicity in different cell lines: a comparative/collective analysis/study. Front Cell Neurosci 9:91 doi:10.3389/fncel.2015.00091
Kwon, O.-S., Park, Y.-J. In vitro and in vivo dose-dependent inhibition of methylmercury on glutamine synthetase in the brain of different species (2003) Environmental Toxicology and Pharmacology, 14 (1-2), pp. 17-24.
Liu HT, Akita T, Shimizu T, Sabirov RZ, Okada Y. 2009. Bradykinin-induced astrocyte–neuron signalling: glutamate release is mediated by ROS-activated volume-sensitive outwardly rectifying anion channels. J Physiol. 587(Pt 10): 2197–2209.
Meldrum BS. 2000. Glutamate as a neurotransmitter in the brain: review of physiology and pathology. J. Nutr. 130(4S Suppl):1007S–1015S.
Porciuncula, L. O., J. B. Rocha, R. G. Tavares, G. Ghisleni, M. Reis and D. O. Souza (2003). "Methylmercury inhibits glutamate uptake by synaptic vesicles from rat brain." Neuroreport 14(4): 577-580.
Rajda C, Pukoli D, Bende Z, Majalath Z, Vécsei L. 2017. Excitotoxins, Mitochondrial and Redox Disturbances in Multiple Sclerosis. Int J Mol Sci. 2017 Feb; 18(2): 353. doi: 10.3390/ijms18020353.
Reddy P.H. 2006. Mitochondrial oxidative damage in aging and Alzheimer’s disease: Implications for mitochondrially targeted antioxidant therapeutics. J. Biomed. Biotechnol. doi: 10.1155/JBB/2006/31372.
Robinson MB. 2002. Regulated trafficking of neurotransmitter transporters: common notes but different melodies. J Neurochem. 80(1):1-11.
Robinson, M. B. and J. G. Jackson (2016). "Astroglial glutamate transporters coordinate excitatory signaling and brain energetics." Neurochem Int 98: 56-71.
Roos, D. H., R. L. Puntel, M. M. Santos, D. O. Souza, M. Farina, C. W. Nogueira, M. Aschner, M. E. Burger, N. B. Barbosa and J. B. Rocha (2009). "Guanosine and synthetic organoselenium compounds modulate methylmercury-induced oxidative stress in rat brain cortical slices: involvement of oxidative stress and glutamatergic system." Toxicol In Vitro 23(2): 302-307.
Roos, D. H., R. L. Puntel, M. Farina, M. Aschner, D. Bohrer, J. B. Rocha and N. B. de Vargas Barbosa (2011). "Modulation of methylmercury uptake by methionine: prevention of mitochondrial dysfunction in rat liver slices by a mimicry mechanism." Toxicol Appl Pharmacol 252(1): 28-35.
Senoo-Matsuda N., Hartman P.S., Akatsuka A., Yoshimura S., Ishii N. 2003. A complex II defect affects mitochondrial structure, leading to ced-3- and ced-4-dependent apoptosis and aging. J. Biol. Chem. 278:22031–22036. doi: 10.1074/jbc.M211377200.
Schon E.A., Manfredi G. 2003. Neuronal degeneration and mitochondrial dysfunction. J. Clin Investig. 111:303–312. doi: 10.1172/JCI200317741.
Sorg O, Horn TF, Yu N, Gruol DL, Bloom FE. 1997.Inhibition of astrocyte glutamate uptake by reactive oxygen species: role of antioxidant enzymes.Mol Med. 3(7): 431–440.
Valko M., Leibfritz D., Moncol J., Cronin M.T., Mazur M., Telser J. 2007. Free radicals and antioxidants in normal physiological functions and human disease. Int. J. Biochem. Cell Biol. 39:44–84. doi: 10.1016/j.biocel.2006.07.001.
Wu T, He K, Zhan Q, et al. (2015) MPA-capped CdTe quantum dots exposure causes neurotoxic effects in nematode Caenorhabditis elegans by affecting the transporters and receptors of glutamate, serotonin and dopamine at the genetic level, or by increasing ROS, or both. Nanoscale 7(48):20460-73 doi:10.1039/c5nr05914c
Xu, B., Xu, Z.F., Deng, Y., Liu, W., Yang, H.B., Wei, Y.G., 2012. Protective effects of MK-801 on methylmercury-induced neuronal injury in rat cerebral cortex: involvement of oxidative stress and glutamate metabolism dysfunction. Toxicology 300, 112-120.
Yankovskaya V., Horsefield R., Törnroth S., Luna-Chavez C., Miyoshi H., Léger C., Byrne B., Cecchini G., Iwata S. 2003. Architecture of succinate dehydrogenase and reactive oxygen species generation. Science.299:700–704. doi: 10.1126/science.1079605.